Ortholog: narbonolide/10-deoxymethynolide synthase
KEGG ortholog K16001
Symbol: pikAII
EC: 2.3.1.240, 2.3.1.239

Reactions catalysed:
- 5 (S)-Methylmalonyl-CoA + Malonyl-CoA + 5 NADPH + 5 H+ <=> 10-Deoxymethynolide + 6 CoA + 6 CO2 + 5 NADP+ + 2 H2O (R06458)
- 6 (S)-Methylmalonyl-CoA + Malonyl-CoA + 5 NADPH + 5 H+ <=> Narbonolide + 7 CoA + 7 CO2 + 5 NADP+ + 2 H2O (R06459)

Pathways:
- Biosynthesis of 12-, 14- and 16-membered macrolides (map00522)
- Type I polyketide structures (map01052)
- Metabolic pathways (map01100)
- Biosynthesis of secondary metabolites (map01110)

Modules:
- Pikromycin/methymycin biosynthesis, methylmalonyl-CoA + malonyl-CoA => narbonolide/10-deoxymethynolide => pikromycin/methymycin (M00776)

Functional classification:
- KEGG Orthology (KO) > Brite Hierarchies > Protein families: metabolism > Polyketide biosynthesis proteins
- Enzymes > 2. Transferases > 2.3  Acyltransferases > 2.3.1  Transferring groups other than aminoacyl groups > 2.3.1.239  10-deoxymethynolide synthase
- Enzymes > 2. Transferases > 2.3  Acyltransferases > 2.3.1  Transferring groups other than aminoacyl groups > 2.3.1.240  narbonolide synthase
- Polyketide biosynthesis proteins > Polyketide synthase (PKS) > Modular type I PKS > cis-AT PKS > Pikromycin PKS

References:
- Xue Y et al. A gene cluster for macrolide antibiotic biosynthesis in Streptomyces venezuelae: architecture of metabolic diversity. Proc Natl Acad Sci U S A 95:12111-6 (1998) PMID:9770448
